Automatic matches of the figure's words to Homo sapiens gene names (unchecked): APC, WNT3A, GPT

Caption: The signaling pathway map (A) that integrates model of N-glycosylation, Wnt/β-catenin and E-cadherin/β-catenin represents how signaling molecules interact in a kinetic network. The quantitative predictions of the model (B: left) are validated in experiments of cell migration (B: right). (Copyright 2016 PLoS Comput. Biol. :https://creativecommons.org/licenses/by/4.0/)
Paper: Modeling, Signaling and Integrated Modeling-experimental Frameworks in Cell Migration. Meng Sun, et al. Wiley Interdiscip Rev Syst Biol Med. ;9(1):10.1002/wsbm.1365. PMC5338640, F4
Pathway figure: Modeling, Signaling and Integrated Modeling-experimental Frameworks in Cell Migration
